4-Chlorobiphenyl (cpd03990) in ModelSEED biochemistry

formula C12H9Cl, charge 0, mass 188.0; SMILES Clc1ccc(-c2ccccc2)cc1; InChIKey FPWNLURCHDRMHC-UHFFFAOYSA-N

Synonyms: 1-Chloro-4-phenyl benzene; 4-Monochloro-biphenyl

KEGG C06584

Consumed in:
- NADH + O2 + H+ + 4-Chlorobiphenyl => NAD + cis-2,3-Dihydro-2,3-dihydroxy-4'-chlorobiphenyl (rxn03573, EC 1.14.12.18)
- NADPH + O2 + H+ + 4-Chlorobiphenyl => NADP + cis-2,3-Dihydro-2,3-dihydroxy-4'-chlorobiphenyl (rxn03574, EC 1.14.12.18)